Category: Essential Tremor
Organism: Homo sapiens
Source: DisGeNet, disease

Members (3):
- GABRA1, GSTP1, LINGO1